Aspartate aminotransferase, cytoplasmic (GOT1, UniProt P17174)

Organism: Homo sapiens
Cofactors: Pyridoxal 5'-phosphate
EC: 2.6.1.1; 2.6.1.3
Copies in the complex: 2

Function
Plays a key role in amino acid metabolism (By similarity).

Reactions catalysed
L-Phenylalanine + Oxoglutaric acid <=> Phenylpyruvic acid + L-Glutamic acid
3-Sulfinoalanine + Oxoglutaric acid => 3-Sulfinylpyruvic acid + L-Glutamic acid
L-Cysteine + Oxoglutaric acid <=> 3-Mercaptopyruvic acid + L-Glutamic acid
Oxoglutaric acid + L-Aspartic acid => Oxalacetic acid + L-Glutamic acid
4-Hydroxy-L-glutamic acid + Oxalacetic acid => 4-Hydroxy-2-oxoglutaric acid + L-Aspartic acid